Organism: Salmonella paratyphi C (strain RKS4594)

Sub-pathway: sulfite from sulfate
Step 1 of 3: Sulfate adenylyltransferase subunit 1, gene cysN (SPC_2977), UniProt C0PXB1, EC 2.7.7.4
  sulfate + ATP + H(+) = adenosine 5'-phosphosulfate + diphosphate [RHEA:18133]
  Function: With CysD forms the ATP sulfurylase (ATPS) that catalyzes the adenylation of sulfate producing adenosine 5'-phosphosulfate (APS) and diphosphate, the first enzymatic step in sulfur assimilation pathway. APS synthesis involves the formation of a high-energy phosphoric-sulfuric acid anhydride bond driven by GTP hydrolysis by CysN coupled to ATP hydrolysis by CysD.
  Evidence for the pathway: by sequence model
Step 2 of 3: Adenylyl-sulfate kinase, gene cysC (SPC_2976), UniProt C0PXB0, EC 2.7.1.25
  adenosine 5'-phosphosulfate + ATP = 3'-phosphoadenylyl sulfate + ADP + H(+) [RHEA:24152]
  Evidence for the pathway: by sequence model

Sub-pathway: hydrogen sulfide from sulfite (NADPH route)
Step 1 of 1: Sulfite reductase [NADPH] hemoprotein beta-component, gene cysI (SPC_2992), UniProt C0PXC5, EC 1.8.1.2
  hydrogen sulfide + 3 NADP(+) + 3 H2O = sulfite + 3 NADPH + 4 H(+) [RHEA:13801]
  Cofactors: siroheme, [4Fe-4S] cluster
  Evidence for the pathway: by sequence model

Pathway: hydrogen sulfide biosynthesis (sulfur metabolism) in Salmonella paratyphi C (strain RKS4594).
